Kynurenine
Homo sapiens, Comparative Toxicogenomics Database, MeSH D007737

Kynurenine results in increased expression of mRNA:
- AHR, CYP1A1, CYP1B1, IGFBP1, KYNU, PRL (PMID 32781018)

Kynurenine results in increased expression of protein:
- CYP1A1, PRKN (PMID 37979659)

Kynurenine results in decreased expression of mRNA:
- SLC2A4 (PMID 38200540)

Kynurenine results in decreased expression of protein:
- SLC2A4 (PMID 38200540)

Interactions in context:
- 2-methyl-2H-pyrazole-3-carboxylic acid (2-methyl-4-o-tolylazophenyl)amide inhibits the reaction [[Kynurenine co-treated with [Medroxyprogesterone Acetate co-treated with Cyclic AMP]] results in increased expression of AHR mRNA] (PMID 32781018)
- [indeno(1,2,3-cd)pyrene results in increased expression of AHR protein] which results in increased abundance of Kynurenine (PMID 35687267)
- [Kynurenine co-treated with [Medroxyprogesterone Acetate co-treated with Cyclic AMP]] results in increased expression of AHR mRNA (PMID 32781018)
- APP protein mutant form results in increased abundance of Kynurenine (PMID 39172838)
- PF-06840003 inhibits the reaction [APP protein mutant form results in increased abundance of Kynurenine] (PMID 39172838)
- 2-methyl-2H-pyrazole-3-carboxylic acid (2-methyl-4-o-tolylazophenyl)amide inhibits the reaction [[Kynurenine co-treated with [Medroxyprogesterone Acetate co-treated with Cyclic AMP]] results in increased expression of CYP1A1 mRNA] (PMID 32781018)
- 2-methyl-2H-pyrazole-3-carboxylic acid (2-methyl-4-o-tolylazophenyl)amide inhibits the reaction [Kynurenine results in increased expression of CYP1A1 protein] (PMID 37979659)
- [Kynurenine co-treated with [Medroxyprogesterone Acetate co-treated with Cyclic AMP]] results in increased expression of CYP1A1 mRNA (PMID 32781018)
- 2-methyl-2H-pyrazole-3-carboxylic acid (2-methyl-4-o-tolylazophenyl)amide inhibits the reaction [[Kynurenine co-treated with [Medroxyprogesterone Acetate co-treated with Cyclic AMP]] results in increased expression of CYP1B1 mRNA] (PMID 32781018)
- [Kynurenine co-treated with [Medroxyprogesterone Acetate co-treated with Cyclic AMP]] results in increased expression of CYP1B1 mRNA (PMID 32781018)
- 2-methyl-2H-pyrazole-3-carboxylic acid (2-methyl-4-o-tolylazophenyl)amide inhibits the reaction [[IFNG protein co-treated with [Medroxyprogesterone Acetate co-treated with Cyclic AMP]] results in increased abundance of Kynurenine] (PMID 32781018)
- [IFNG protein co-treated with [Medroxyprogesterone Acetate co-treated with Cyclic AMP]] results in increased abundance of Kynurenine (PMID 32781018)
- IFNG protein results in increased chemical synthesis of Kynurenine (PMID 32822738)
- salinomycin inhibits the reaction [IFNG protein results in increased chemical synthesis of Kynurenine] (PMID 32822738)
- 2-methyl-2H-pyrazole-3-carboxylic acid (2-methyl-4-o-tolylazophenyl)amide inhibits the reaction [Kynurenine promotes the reaction [[Medroxyprogesterone Acetate co-treated with Cyclic AMP] results in increased expression of IGFBP1 mRNA]] (PMID 32781018)
- Kynurenine promotes the reaction [[Medroxyprogesterone Acetate co-treated with Cyclic AMP] results in increased expression of IGFBP1 mRNA] (PMID 32781018)
- [amyloid beta-protein (1-42) binds to MAPT protein] which results in increased abundance of Kynurenine (PMID 39172838)
- MAPT protein mutant form results in increased abundance of Kynurenine (PMID 39172838)
- PF-06840003 inhibits the reaction [[amyloid beta-protein (1-42) binds to MAPT protein] which results in increased abundance of Kynurenine] (PMID 39172838)
- PF-06840003 inhibits the reaction [MAPT protein mutant form results in increased abundance of Kynurenine] (PMID 39172838)
- 2-methyl-2H-pyrazole-3-carboxylic acid (2-methyl-4-o-tolylazophenyl)amide inhibits the reaction [Kynurenine results in increased expression of PRKN protein] (PMID 37979659)
- 2-methyl-2H-pyrazole-3-carboxylic acid (2-methyl-4-o-tolylazophenyl)amide inhibits the reaction [Kynurenine promotes the reaction [[Medroxyprogesterone Acetate co-treated with Cyclic AMP] results in increased expression of PRL mRNA]] (PMID 32781018)
- Kynurenine promotes the reaction [[Medroxyprogesterone Acetate co-treated with Cyclic AMP] results in increased expression of PRL mRNA] (PMID 32781018)

Effects on cell and tissue processes:
- [perfluorooctanoic acid affects amino acid biosynthetic process] which results in decreased abundance of Kynurenine, in Neurons, Cell Line, Tumor (PMID 34029635)
- Kynurenine inhibits the reaction [Rotenone results in increased autophagy], in Dopaminergic Neurons, Cell Line, Tumor (PMID 37979659)
- 2,3-dioxo-6-nitro-7-sulfamoylbenzo(f)quinoxaline inhibits the reaction [Kynurenine inhibits the reaction [Rotenone results in decreased cellular metabolic process]], in Dopaminergic Neurons, Cell Line, Tumor (PMID 37979659)
- 2-Amino-5-phosphonovalerate inhibits the reaction [Kynurenine inhibits the reaction [Rotenone results in decreased cellular metabolic process]], in Dopaminergic Neurons, Cell Line, Tumor (PMID 37979659)
- Kynurenine inhibits the reaction [Rotenone results in decreased cellular metabolic process], in Dopaminergic Neurons, Cell Line, Tumor (PMID 37979659)
- Kynurenine results in increased decidualization, in Endometrium, Stromal Cells, Cell Line (PMID 32781018)
- Kynurenine results in increased decidualization, in Endometrium, Stromal Cells, Cells, Cultured (PMID 32781018)
- [APP protein mutant form affects kynurenine metabolic process] which results in increased abundance of Kynurenine, in Hippocampus (PMID 39172838)
- PF-06840003 inhibits the reaction [[APP protein mutant form affects kynurenine metabolic process] which results in increased abundance of Kynurenine], in Hippocampus (PMID 39172838)
- alpha-Amino-3-hydroxy-5-methyl-4-isoxazolepropionic Acid inhibits the reaction [Kynurenine inhibits the reaction [[Rotenone affects regulation of mitochondrial membrane potential] which results in increased membrane depolarization]], in Dopaminergic Neurons, Cell Line, Tumor, Mitochondria (PMID 37979659)
- Kynurenine inhibits the reaction [[Rotenone affects regulation of mitochondrial membrane potential] which results in increased membrane depolarization], in Dopaminergic Neurons, Cell Line, Tumor, Mitochondria (PMID 37979659)
- [N-Methylaspartate co-treated with Glycine] inhibits the reaction [Kynurenine inhibits the reaction [[Rotenone affects regulation of mitochondrial membrane potential] which results in increased membrane depolarization]], in Dopaminergic Neurons, Cell Line, Tumor, Mitochondria (PMID 37979659)
- [Cantharidin affects regulation of cellular metabolic process] which results in decreased abundance of Kynurenine, in Hepatocytes, Cell Line (PMID 32726682)
- [Tryptophan results in increased tryptophan catabolic process to kynurenine] which results in increased abundance of Kynurenine, in Endometrium, Stromal Cells, Cell Line (PMID 32781018)
